ModelSEED biochemistry: reactions without an EC number (Primary Database) (part 57 of 108)

21104 reactions.

Palmitoyl-CoA + 1-18:0-lysoPC <=> CoA + 1-octadecanoyl-2-hexadecanoyl-sn-glycero-3-phosphocholine
  37527, rxn50671; dG'0 0.3 +/- 0.6 kcal/mol (eQuilibrator); Rhea 37527, 37528, 37529, 37530
Oleoyl-CoA + 1-hexadecanoyl-sn-glycero-3-phospho-L-serine <=> CoA + 1-Hexadecanoyl-2-(9Z-octadecenoyl)-sn-glycero-3-phosphoserine
  37531, rxn50672; dG'0 -0.3 +/- 0.6 kcal/mol (eQuilibrator); Rhea 37531, 37532, 37533, 37534
Linoleoyl-CoA + 1-hexadecanoyl-sn-glycero-3-phospho-L-serine <=> CoA + 1-16:0-2-18:2-phosphatidylserine
  37535, rxn50673; dG'0 -0.3 +/- 0.6 kcal/mol (eQuilibrator); Rhea 37535, 37536, 37537, 37538
Arachidonyl-CoA + 1-hexadecanoyl-sn-glycero-3-phospho-L-serine <=> CoA + 1-hexadecanoyl-2-(5Z,8Z,11Z,14Z-eicosatetraenoyl)-sn-glycero-3-phospho-L-serine
  37539, rxn50674; dG'0 -0.3 +/- 0.6 kcal/mol (eQuilibrator); Rhea 37539, 37540, 37541, 37542
Arachidonyl-CoA + a 1-acyl-sn-glycero-3-phosphocholine <=> CoA + 1-acyl-2-(5Z,8Z,11Z,14Z-eicosatetraenoyl)-sn-glycero-3-phosphocholine
  37559, rxn50675; Rhea 37559, 37560, 37561, 37562
Linoleoyl-CoA + a 1-acyl-sn-glycero-3-phosphocholine <=> CoA + 1-Acyl-2-linoleoyl-sn-glycero-3-phosphocholine
  37563, rxn50676; Rhea 37563, 37564, 37565, 37566
Linoleoyl-CoA + a 1-acyl-sn-glycero-3-phospho-L-serine <=> CoA + 1-acyl-2-(9Z,12Z-octadecadienoyl)-sn-glycero-3-phospho-L-serine
  37567, rxn50677; Rhea 37567, 37568, 37569, 37570
Arachidonyl-CoA + a 1-acyl-sn-glycero-3-phospho-L-serine <=> CoA + 1-acyl-2-(5Z,8Z,11Z,14Z-eicosatetraenoyl)-sn-glycero-3-phospho-L-serine
  37571, rxn50678; Rhea 37571, 37572, 37573, 37574
Arachidonyl-CoA + a 1-acyl-sn-glycero-3-phosphoethanolamine <=> CoA + 1-acyl-2-(5Z,8Z,11Z,14Z)-eicosatetraenoyl-sn-glycero-3-phosphoethanolamine
  37575, rxn50679; Rhea 37575, 37576, 37577, 37578
Linoleoyl-CoA + a 1-acyl-sn-glycero-3-phosphoethanolamine <=> CoA + 1-acyl-2-(9Z,12Z)-octadecadienoyl-sn-glycero-3-phosphoethanolamine
  37579, rxn50680; Rhea 37579, 37580, 37581, 37582
1-Acyl-sn-glycerol 3-phosphate + Lauroyl-CoA <=> CoA + 1-(9Z)-octadecenoyl-2-dodecanoyl-sn-glycero-3-phosphate
  37591, rxn50681; dG'0 -0.3 +/- 0.6 kcal/mol (eQuilibrator); Rhea 37591, 37592, 37593, 37594
1-Acyl-sn-glycerol 3-phosphate + nonadecanoyl-CoA <=> CoA + 1-(9Z)-octadecenoyl-2-nonadecanoyl-sn-glycero-3-phosphate
  37595, rxn50682; dG'0 -0.3 +/- 0.6 kcal/mol (eQuilibrator); Rhea 37595, 37596, 37597, 37598
O2 + 2 H+ + 16:2-delta9,12-CoA + Donor-H2 <=> 2 H2O + 16:3-delta9,12,15-CoA + Sulfur-Acceptors
  37599, rxn50683; Rhea 37599, 37600, 37601, 37602; not balanced as written (CI:-2)
1-Acyl-sn-glycerol 3-phosphate + (Z)-11-octadecenoic acyl-CoA <=> CoA + 1-(9Z)-octadecenoyl-2-(11Z)-octadecenoyl-sn-glycero-3-phosphate
  37603, rxn50684; dG'0 -0.3 +/- 0.6 kcal/mol (eQuilibrator); Rhea 37603, 37604, 37605, 37606
1-Acyl-sn-glycerol 3-phosphate + (6Z)-octadecenoyl-CoA <=> CoA + 1-(9Z)-octadecenoyl-2-(6Z)-octadecenoyl-sn-glycero-3-phosphate
  37607, rxn50685; dG'0 -0.3 +/- 0.6 kcal/mol (eQuilibrator); Rhea 37607, 37608, 37609, 37610
Oleoyl-CoA + 1'-[1,2-diacyl-sn-glycero-3-phospho],3'-[1-acyl-sn-glycero-3-phospho]-glycerol <=> CoA + 1'-[1,2-diacyl-sn-glycero-3-phospho],3'-[1-acyl,2-(9Z)-octadecenoyl-sn-glycero-3-phospho]-glycerol
  37611, rxn50686; Rhea 37611, 37612, 37613, 37614
Oleoyl-CoA + 1',3'-bis-[1-acyl-sn-glycero-3-phospho]-glycerol <=> CoA + 1'-[1-acyl-2-(9Z)-octadecenoyl-sn-glycero-3-phospho],3'-[1-acyl,2-hydroxy-sn-glycero-3-phospho]-glycerol
  37615, rxn50687; Rhea 37615, 37616, 37617, 37618
Oleoyl-CoA + 1-acyl-sn-glycero-3-phospho-(1'-sn-glycerol) <=> CoA + 1-acyl-2-(9Z-octadecenoyl)-sn-glycero-3-phospho-(1'-sn-glycerol)
  37619, rxn50688; Rhea 37619, 37620, 37621, 37622
Oleoyl-CoA + 1-Acylglycerophosphoinositol <=> CoA + a 1-acyl-2-(9Z-octadecenoyl)-sn-glycero-3-phospho-(1D-myo-inositol)
  37623, rxn50689; Rhea 37623, 37624, 37625, 37626
Oleoyl-CoA + 1-Alkenylglycerophosphocholine <=> CoA + 1-O-(1Z)-alkenyl-2-(9Z)-octadecenoyl-sn-glycero-3-phosphocholine
  37627, rxn50690; Rhea 37627, 37628, 37629, 37630
Oleoyl-CoA + 1-Alkenylglycerophosphoethanolamine <=> CoA + 1-O-(1Z)-alkenyl-2-(9Z)-octadecenoyl-sn-glycero-3-phosphoethanolamine
  37631, rxn50691; Rhea 37631, 37632, 37633, 37634
Arachidonyl-CoA + 1-Alkenylglycerophosphoethanolamine <=> CoA + 1-O-(1Z)-alkenyl-2-(5Z,8Z,11Z,14Z)-eicosatetraenoyl-sn-glycero-3-phosphoethanolamine
  37635, rxn50692; Rhea 37635, 37636, 37637, 37638
Lauroyl-CoA + 1-16:0-2-lysophosphatidylinositol <=> CoA + 1-hexadecanoyl-2-dodecanoyl-sn-glycero-3-phospho-(1D-myo-inositol)
  37639, rxn50693; dG'0 -0.3 +/- 0.6 kcal/mol (eQuilibrator); Rhea 37639, 37640, 37641, 37642
Oleoyl-CoA + 1-acyl-sn-glycero-3-phosphoglycerol (n-C14:0) <=> CoA + 1-tetradecanoyl-2-(9Z-octadecenoyl)-sn-glycero-3-phospho-(1'-sn-glycerol)
  37643, rxn50694; dG'0 -0.3 +/- 0.6 kcal/mol (eQuilibrator); Rhea 37643, 37644, 37645, 37646
Oleoyl-CoA + 1-acyl-sn-glycero-3-phosphoglycerol (n-C18:0) <=> CoA + 1-octadecanoyl-2-(9Z-octadecenoyl)-sn-glycero-3-phospho-(1'-sn-glycerol)
  37647, rxn50695; dG'0 -0.3 +/- 0.6 kcal/mol (eQuilibrator); Rhea 37647, 37648, 37649, 37650
Oleoyl-CoA + 1-(9Z-octadecenoyl)-sn-glycero-3-phospho-(1'-sn-glycerol) <=> CoA + 1,2-di-(9Z-octadecenoyl)-sn-glycero-3-phospho-(1'-sn-glycerol)
  37651, rxn50696; dG'0 -0.3 +/- 0.6 kcal/mol (eQuilibrator); Rhea 37651, 37652, 37653, 37654
Palmitoyl-CoA + 1-14:0-2-lysophosphatidylcholine <=> CoA + 1-tetradecanoyl-2-hexadecanoyl-sn-glycero-3-phosphocholine
  37655, rxn50697; dG'0 0.3 +/- 0.6 kcal/mol (eQuilibrator); Rhea 37655, 37656, 37657, 37658
3-O-[N-Acetyl-beta-D-glucosaminyl-(1->4)-alpha-D-mannosyl]-L-threonyl-[protein] + UDP-GalNAc <=> UDP + H+ + 3-O-[beta-D-GalNAc-(1->3)-beta-D-GlcNAc-(1->4)-alpha-D-Man]-L-Thr-[protein]
  37667, rxn50698; Rhea 37667, 37668, 37669, 37670; not balanced as written (CPDFORMERROR)
Linoleoyl-CoA + 1'-[1,2-diacyl-sn-glycero-3-phospho],3'-[1-acyl-sn-glycero-3-phospho]-glycerol <=> CoA + 1'-[1,2-diacyl-sn-glycero-3-phospho],3'-[1-acyl,2-(9Z,12Z)-octadecadienoyl-sn-glycero-3-phospho]-glycerol
  37675, rxn50699; Rhea 37675, 37676, 37677, 37678
Lauroyl-CoA + 1'-[1,2-diacyl-sn-glycero-3-phospho],3'-[1-acyl-sn-glycero-3-phospho]-glycerol <=> CoA + 1'-[1,2-diacyl-sn-glycero-3-phospho],3'-[1-acyl,2-dodecanoyl-sn-glycero-3-phospho]-glycerol
  37679, rxn50700; Rhea 37679, 37680, 37681, 37682
Lauroyl-CoA + 1',3'-bis-[1-acyl-sn-glycero-3-phospho]-glycerol <=> CoA + 1'-[1-acyl-2-dodecanoyl-sn-glycero-3-phospho],3'-[1-acyl,2-hydroxy-sn-glycero-3-phospho]-glycerol
  37683, rxn50701; Rhea 37683, 37684, 37685, 37686
Linoleoyl-CoA + 1',3'-bis-[1-acyl-sn-glycero-3-phospho]-glycerol <=> CoA + 1'-[1-acyl-2-(9Z,12Z)-octadecadienoyl-sn-glycero-3-phospho],3'-[1-acyl,2-hydroxy-sn-glycero-3-phospho]-glycerol
  37687, rxn50702; Rhea 37687, 37688, 37689, 37690
Palmitoyl-CoA + 1',3'-bis-[1-acyl-sn-glycero-3-phospho]-glycerol <=> CoA + 1'-[1-acyl-2-hexadecanoyl-sn-glycero-3-phospho],3'-[1-acyl,2-hydroxy-sn-glycero-3-phospho]-glycerol
  37691, rxn50703; Rhea 37691, 37692, 37693, 37694
strcoa + 1',3'-bis-[1-acyl-sn-glycero-3-phospho]-glycerol <=> CoA + 1'-[1-acyl-2-octadecanoyl-sn-glycero-3-phospho],3'-[1-acyl,2-hydroxy-sn-glycero-3-phospho]-glycerol
  37695, rxn50704; Rhea 37695, 37696, 37697, 37698
Acetyl-CoA + 1-O-octadecyl-sn-glycero-3-phosphocholine <=> CoA + 1-O-octadecyl-2-acetyl-sn-glycero-3-phosphocholine
  37699, rxn50705; dG'0 1.1 +/- 0.6 kcal/mol (eQuilibrator); Rhea 37699, 37700, 37701, 37702
Acetyl-CoA + 1-Palmitoylglycerophosphocholine <=> CoA + 1-hexadecanoyl-2-acetyl-sn-glycero-3-phosphocholine
  37703, rxn50706; dG'0 1.1 +/- 0.6 kcal/mol (eQuilibrator); Rhea 37703, 37704, 37705, 37706
Acetyl-CoA + 1-18:0-lysoPC <=> CoA + 1-octadecanoyl-2-acetyl-sn-glycero-3-phosphocholine
  37707, rxn50707; dG'0 1.1 +/- 0.6 kcal/mol (eQuilibrator); Rhea 37707, 37708, 37709, 37710
Acetyl-CoA + 1-Alkenylglycerophosphocholine <=> CoA + 1-O-(1Z)-alkenyl-2-acetyl-sn-glycero-3-phosphocholine
  37711, rxn50708; Rhea 37711, 37712, 37713, 37714
Arachidonyl-CoA + 1-Alkyl-sn-glycero-3-phosphocholine <=> CoA + 1-Alkyl-2-arachidonyl-sn-glycero-3-phosphocholine
  37715, rxn50709; Rhea 37715, 37716, 37717, 37718
Acetyl-CoA + 1-O-hexadecyl-sn-glycero-3-phosphocholine <=> CoA + 1-O-hexadecyl-2-acetyl-sn-glycero-3-phosphocholine
  37719, rxn50710; dG'0 1.1 +/- 0.6 kcal/mol (eQuilibrator); Rhea 37719, 37720, 37721, 37722
16:1-delta9-CoA + a 1-acyl-sn-glycero-3-phosphocholine <=> CoA + 1-acyl-2-(9Z)-hexadecenoyl-sn-glycero-3-phosphocholine
  37723, rxn50711; Rhea 37723, 37724, 37725, 37726
16:1-delta9-CoA + a 1-acyl-sn-glycero-3-phosphoethanolamine <=> CoA + 1-acyl-2-(9Z)-hexadecenoyl-sn-glycero-3-phosphoethanolamine
  37727, rxn50712; Rhea 37727, 37728, 37729, 37730
Oleoyl-CoA + a 1-acyl-sn-glycero-3-phosphoethanolamine <=> CoA + 1-acyl-2-(9Z)-octadecenoyl-sn-glycero-3-phosphoethanolamine
  37731, rxn50713; Rhea 37731, 37732, 37733, 37734
Oleoyl-CoA + a 1-acyl-sn-glycero-3-phospho-L-serine <=> CoA + 1-acyl-2-(9Z-octadecenoyl)-sn-glycero-3-phospho-L-serine
  37735, rxn50714; Rhea 37735, 37736, 37737, 37738
16:1-delta9-CoA + a 1-acyl-sn-glycero-3-phospho-L-serine <=> CoA + 1-acyl-2-(9Z)-hexadecenoyl-sn-glycero-3-phosphoserine
  37739, rxn50715; Rhea 37739, 37740, 37741, 37742
FMNH2 + DMAP <=> Phosphate + prenyl-FMNH2
  37743, rxn50716; Rhea 37743, 37744, 37745, 37746
Arachidonyl-CoA + 1-O-octadecyl-sn-glycero-3-phosphocholine <=> CoA + 1-O-octadecyl-2-(5Z,8Z,11Z,14Z)-eicosatetraenoyl-sn-glycero-3-phosphocholine
  37747, rxn50717; dG'0 -0.3 +/- 0.6 kcal/mol (eQuilibrator); Rhea 37747, 37748, 37749, 37750
Palmitoyl-CoA + 1-Alkenylglycerophosphoethanolamine <=> CoA + 1-O-(1Z)-alkenyl-2-hexadecanoyl-sn-glycero-3-phosphoethanolamine
  37755, rxn50718; Rhea 37755, 37756, 37757, 37758
strcoa + 1-Alkenylglycerophosphoethanolamine <=> CoA + 1-O-(1Z)-alkenyl-2-octadecanoyl-sn-glycero-3-phosphoethanolamine
  37759, rxn50719; Rhea 37759, 37760, 37761, 37762
Octanoyl-CoA + 1-Alkenylglycerophosphoethanolamine <=> CoA + 1-O-(1Z)-alkenyl-2-octanoyl-sn-glycero-3-phosphoethanolamine
  37763, rxn50720; Rhea 37763, 37764, 37765, 37766
Palmitoyl-CoA + a 1-acyl-sn-glycero-3-phosphoethanolamine <=> CoA + 1-acyl-2-hexadecanoyl-sn-glycero-3-phosphoethanolamine
  37767, rxn50721; Rhea 37767, 37768, 37769, 37770
strcoa + a 1-acyl-sn-glycero-3-phosphoethanolamine <=> CoA + 1-acyl-2-octadecanoyl-sn-glycero-3-phosphoethanolamine
  37771, rxn50722; Rhea 37771, 37772, 37773, 37774
Octanoyl-CoA + a 1-acyl-sn-glycero-3-phosphoethanolamine <=> CoA + 1-acyl-2-octanoyl-sn-glycero-3-phosphoethanolamine
  37775, rxn50723; Rhea 37775, 37776, 37777, 37778
Arachidonyl-CoA + 1-acyl-sn-glycero-3-phosphoglycerol (n-C18:0) <=> CoA + 1-octadecanoyl-2-(5Z,8Z,11Z,14Z-eicosatetraenoyl)-sn-glycero-3-phospho-(1'-sn-glycerol)
  37779, rxn50724; dG'0 -0.3 +/- 0.6 kcal/mol (eQuilibrator); Rhea 37779, 37780, 37781, 37782
Oleoyl-CoA + 1-O-hexadecyl-sn-glycero-3-phosphocholine <=> CoA + 1-O-hexadecyl-2-(9Z)-octadecenoyl-sn-glycero-3-phosphocholine
  37783, rxn50725; dG'0 -0.3 +/- 0.6 kcal/mol (eQuilibrator); Rhea 37783, 37784, 37785, 37786
Arachidonyl-CoA + 1-O-hexadecyl-sn-glycero-3-phosphocholine <=> CoA + 1-O-hexadecyl-2-(5Z,8Z,11Z,14Z)-eicosatetraenoyl-sn-glycero-3-phosphocholine
  37787, rxn50726; dG'0 -0.3 +/- 0.6 kcal/mol (eQuilibrator); Rhea 37787, 37788, 37789, 37790
Palmitoyl-CoA + a 1-acyl-sn-glycero-3-phosphocholine <=> CoA + 1-acyl-2-hexadecanoyl-sn-glycero-3-phosphocholine
  37803, rxn50727; Rhea 37803, 37804, 37805, 37806
Palmitoyl-CoA + 1-acyl-sn-glycero-3-phospho-(1'-sn-glycerol) <=> CoA + 1-acyl-2-hexadecanoyl-sn-glycero-3-phospho-(1'-sn-glycerol)
  37807, rxn50728; Rhea 37807, 37808, 37809, 37810
Palmitoyl-CoA + 1-O-hexadecyl-sn-glycero-3-phosphocholine <=> CoA + 1-O-hexadecyl-2-hexadecanoyl-sn-glycero-3-phosphocholine
  37811, rxn50729; dG'0 0.3 +/- 0.6 kcal/mol (eQuilibrator); Rhea 37811, 37812, 37813, 37814
Palmitoyl-CoA + 1-Alkenylglycerophosphocholine <=> CoA + 1-O-(1Z)-alkenyl-2-hexadecanoyl-sn-glycero-3-phosphocholine
  37819, rxn50730; Rhea 37819, 37820, 37821, 37822
Palmitoyl-CoA + 1-O-octadecyl-sn-glycero-3-phosphocholine <=> CoA + 1-O-octadecyl-2-hexadecanoyl-sn-glycero-3-phosphocholine
  37839, rxn50731; dG'0 0.3 +/- 0.6 kcal/mol (eQuilibrator); Rhea 37839, 37840, 37841, 37842
Palmitoyl-CoA + 1-eicosanoyl-sn-glycero-3-phosphocholine <=> CoA + 1-eicosanoyl-2-hexadecanoyl-sn-glycero-3-phosphocholine
  37843, rxn50732; dG'0 0.3 +/- 0.6 kcal/mol (eQuilibrator); Rhea 37843, 37844, 37845, 37846
1-Palmitoylglycerophosphocholine + Hexanoyl-CoA <=> CoA + 1-hexadecanoyl-2-hexanoyl-sn-glycero-3-phosphocholine
  37855, rxn50733; dG'0 -0.3 +/- 0.6 kcal/mol (eQuilibrator); Rhea 37855, 37856, 37857, 37858
Octanoyl-CoA + 1-Palmitoylglycerophosphocholine <=> CoA + 1-hexadecanoyl-2-octanoyl-sn-glycero-3-phosphocholine
  37859, rxn50734; dG'0 -0.3 +/- 0.6 kcal/mol (eQuilibrator); Rhea 37859, 37860, 37861, 37862
1-Palmitoylglycerophosphocholine + Decanoyl-CoA <=> CoA + 1-hexadecanoyl-2-decanoyl-sn-glycero-3-phosphocholine
  37863, rxn50735; dG'0 -0.3 +/- 0.6 kcal/mol (eQuilibrator); Rhea 37863, 37864, 37865, 37866
Myristoyl-CoA + 1-Palmitoylglycerophosphocholine <=> CoA + 1-palmitoyl-2-myristoyl-sn-glycero-3-phosphocholine
  37867, rxn50736; dG'0 -0.3 +/- 0.6 kcal/mol (eQuilibrator); Rhea 37867, 37868, 37869, 37870
S-Adenosyl-L-methionine + small RNA 3'-end nucleotide <=> S-Adenosyl-homocysteine + H+ + small RNA 3'-end 2'-O-methylnucleotide
  37887, rxn50737; Rhea 37887, 37888, 37889, 37890; not balanced as written (CPDFORMERROR)
O2 + 2-Oxoglutarate + 7-[(3S)-3-amino-3-carboxypropyl]wyosine(37) in tRNA(Phe) <=> CO2 + Succinate + 7-(2-hydroxy-3-amino-3-carboxypropyl)wyosine(37) in tRNA(Phe)
  37899, rxn50738; Rhea 37899, 37900, 37901, 37902; not balanced as written (CPDFORMERROR)
Oleoyl-CoA + 2-mono-C18:1 <=> CoA + 1,2-diolein
  37911, rxn50739; dG'0 -1.3 +/- 0.6 kcal/mol (eQuilibrator); Rhea 37911, 37912, 37913, 37914
Oleoyl-CoA + 1-(9Z-octadecenoyl)-glycerol <=> CoA + 1,2-di-(9Z-octadecenoyl)-glycerol
  37915, rxn50740; dG'0 -0.3 +/- 0.6 kcal/mol (eQuilibrator); Rhea 37915, 37916, 37917, 37918
8(S)-HPETE => (10R)-hydroxy-(8S,9S)-epoxy-(5Z,11Z,14Z)-eicosatrienoate
  37931, rxn50741; Rhea 37931, 37932, 37933, 37934
15(S)-HPETE <=> (13R)-hydroxy-(14S,15S)-epoxy-(5Z,8Z,11Z)-eicosatrienoate
  37959, rxn50742; Rhea 37959, 37960, 37961, 37962
NADPH + O2 + H+ + strcoa => 2 H2O + NADP + Oleoyl-CoA
  37971, rxn50743; Rhea 37971, 37972, 37973, 37974
H2O + Chlorophyll a <=> 2 H+ + Phytol + chlorophyllide a
  38011, rxn50744; Rhea 38011, 38012, 38013, 38014
Oleoyl-CoA + 1-decanoylglycerol <=> CoA + 1-decanoyl-2-(9Z-octadecenoyl)-glycerol
  38019, rxn50745; dG'0 -0.3 +/- 0.6 kcal/mol (eQuilibrator); Rhea 38019, 38020, 38021, 38022
O2 + 2 H+ + Alpha-linolenoyl-groups + 2 Fe(II)-[cytochrome b5] <=> 2 H2O + Coniferonoyl-Lipid + 2 Fe(III)-[cytochrome b5]
  38039, rxn50746; Rhea 38039, 38040, 38041, 38042; not balanced as written (CPDFORMERROR)
O2 + 2 H+ + hexadecanoyl-acp + 2 reduced [2Fe-2S]-[ferredoxin] <=> 2 H2O + 2 oxidized [2Fe-2S]-[ferredoxin] + (4Z)-hexadecenoyl-[ACP]
  38043, rxn50747; Rhea 38043, 38044, 38045, 38046; not balanced as written (CPDFORMERROR)
O2 + 2 H+ + Oleoyl-groups + 2 Fe(II)-[cytochrome b5] <=> 2 H2O + CPD-17285 + 2 Fe(III)-[cytochrome b5]
  38047, rxn50748; Rhea 38047, 38048, 38049, 38050; not balanced as written (CPDFORMERROR)
Butyryl-CoA + 2-mono-C18:1 <=> CoA + 1-butyryl-2-(9Z)-octadecenoyl-sn-glycerol
  38051, rxn50749; dG'0 -1.3 +/- 0.6 kcal/mol (eQuilibrator); Rhea 38051, 38052, 38053, 38054
Octanoyl-CoA + 2-mono-C18:1 <=> CoA + 1-octanoyl-2-(9Z)-octadecenoyl-sn-glycerol
  38059, rxn50750; dG'0 -1.3 +/- 0.6 kcal/mol (eQuilibrator); Rhea 38059, 38060, 38061, 38062
Lauroyl-CoA + 2-mono-C18:1 <=> CoA + 1-dodecanoyl-2-(9Z)-octadecenoyl-sn-glycerol
  38063, rxn50751; dG'0 -1.3 +/- 0.6 kcal/mol (eQuilibrator); Rhea 38063, 38064, 38065, 38066
Myristoyl-CoA + 2-mono-C18:1 <=> CoA + 1-tetradecanoyl-2-(9Z)-octadecenoyl-sn-glycerol
  38067, rxn50752; dG'0 -1.3 +/- 0.6 kcal/mol (eQuilibrator); Rhea 38067, 38068, 38069, 38070
Palmitoyl-CoA + 2-mono-C18:1 <=> CoA + 1-Hexadecanoyl-2-(9Z-octadecenoyl)-sn-glycerol
  38071, rxn50753; dG'0 -0.7 +/- 0.6 kcal/mol (eQuilibrator); Rhea 38071, 38072, 38073, 38074
strcoa + 2-mono-C18:1 <=> CoA + 1-octadecanoyl-2-(9Z-octadecenoyl)-sn-glycerol
  38075, rxn50754; dG'0 -1.3 +/- 0.6 kcal/mol (eQuilibrator); Rhea 38075, 38076, 38077, 38078
Icosanoyl-CoA + 2-mono-C18:1 <=> CoA + 1-eicosanoyl-2-(9Z)-octadecenoyl-sn-glycerol
  38079, rxn50755; dG'0 -1.3 +/- 0.6 kcal/mol (eQuilibrator); Rhea 38079, 38080, 38081, 38082
Linoleoyl-CoA + 2-mono-C18:1 <=> CoA + 1-(9Z,12Z)-octadecadienoyl-2-(9Z)-octadecenoyl-sn-glycerol
  38083, rxn50756; dG'0 -1.3 +/- 0.6 kcal/mol (eQuilibrator); Rhea 38083, 38084, 38085, 38086
Arachidonyl-CoA + 2-mono-C18:1 <=> CoA + 1-(5Z,8Z,11Z,14Z)-eicosatetraenoyl-2-(9Z)-octadecenoyl-sn-glycerol
  38087, rxn50757; dG'0 -1.3 +/- 0.6 kcal/mol (eQuilibrator); Rhea 38087, 38088, 38089, 38090
NTP + phytolmonophosphate <=> NDP + Phytyl diphosphate
  38099, rxn50758; Rhea 38099, 38100, 38101, 38102
Oleoyl-CoA + 1-dodecanoylglycerol <=> CoA + 1-dodecanoyl-2-(9Z-octadecenoyl)-glycerol
  38115, rxn50759; dG'0 -0.3 +/- 0.6 kcal/mol (eQuilibrator); Rhea 38115, 38116, 38117, 38118
Oleoyl-CoA + 1-tetradecanoylglycerol <=> CoA + 1-tetradecanoyl-2-(9Z-octadecenoyl)-glycerol
  38119, rxn50760; dG'0 -0.3 +/- 0.6 kcal/mol (eQuilibrator); Rhea 38119, 38120, 38121, 38122
Oleoyl-CoA + 1-hexadecanoylglycerol <=> CoA + 1-hexadecanoyl-2-(9Z-octadecenoyl)glycerol
  38123, rxn50761; dG'0 -0.3 +/- 0.6 kcal/mol (eQuilibrator); Rhea 38123, 38124, 38125, 38126
Oleoyl-CoA + 1-glyceryl stearate <=> CoA + 1-octadecanoyl-2-(9Z)-octadecenoylglycerol
  38127, rxn50762; dG'0 -0.3 +/- 0.6 kcal/mol (eQuilibrator); Rhea 38127, 38128, 38129, 38130
Oleoyl-CoA + 1-(9Z,12Z-octadecadienoyl)-glycerol <=> CoA + 1-(9Z,12Z-octadecadienoyl)-2-(9Z-octadecenoyl)-glycerol
  38131, rxn50763; dG'0 -0.3 +/- 0.6 kcal/mol (eQuilibrator); Rhea 38131, 38132, 38133, 38134
Oleoyl-CoA + 1-(9Z,12Z,15Z-octadecatrienoyl)-glycerol <=> CoA + 1-(9Z,12Z,15Z-octadecatrienoyl)-2-(9Z-octadecenoyl)-glycerol
  38135, rxn50764; dG'0 -0.3 +/- 0.6 kcal/mol (eQuilibrator); Rhea 38135, 38136, 38137, 38138
Oleoyl-CoA + 1-Arachidonoylglycerol <=> CoA + 1-(5Z,8Z,11Z,14Z-eicosatetraenoyl)-2-(9Z-octadecenoyl)-glycerol
  38139, rxn50765; dG'0 -0.3 +/- 0.6 kcal/mol (eQuilibrator); Rhea 38139, 38140, 38141, 38142
Palmitoyl-CoA + 1,2-diolein <=> CoA + 1,2-di-(9Z)-octadecenoyl-3-hexadecanoyl-sn-glycerol
  38163, rxn50766; dG'0 -0.7 +/- 0.6 kcal/mol (eQuilibrator); Rhea 38163, 38164, 38165, 38166
Palmitoyl-CoA + Hexadecanol <=> CoA + 1-Hexadecyl hexadecanoate
  38167, rxn50767; dG'0 -0.7 +/- 0.6 kcal/mol (eQuilibrator); Rhea 38167, 38168, 38169, 38170
Palmitoyl-CoA + hexadecane-1,2-diol <=> CoA + 2-hydroxyhexadecyl hexadecanoate
  38171, rxn50768; dG'0 -0.7 +/- 0.6 kcal/mol (eQuilibrator); Rhea 38171, 38172, 38173, 38174
O2 + Testosterone + reduced [NADPH--hemoprotein reductase] <=> H2O + H+ + 19-Hydroxytestosterone + oxidized [NADPH--hemoprotein reductase]
  38179, rxn50769; Rhea 38179, 38180, 38181, 38182; not balanced as written (CPDFORMERROR)
O2 + 19-Hydroxytestosterone + reduced [NADPH--hemoprotein reductase] <=> 2 H2O + H+ + 19-Oxotestosterone + oxidized [NADPH--hemoprotein reductase]
  38183, rxn50770; Rhea 38183, 38184, 38185, 38186; not balanced as written (CPDFORMERROR)
O2 + 19-Oxotestosterone + reduced [NADPH--hemoprotein reductase] <=> H2O + Formate + 2 H+ + Estradiol + oxidized [NADPH--hemoprotein reductase]
  38187, rxn50771; Rhea 38187, 38188, 38189, 38190; not balanced as written (CPDFORMERROR)
3 O2 + Testosterone + 3 reduced [NADPH--hemoprotein reductase] <=> 4 H2O + Formate + 4 H+ + Estradiol + 3 oxidized [NADPH--hemoprotein reductase]
  38191, rxn50772; Rhea 38191, 38192, 38193, 38194; not balanced as written (CPDFORMERROR)
3 O2 + Androstenedione + 3 reduced [NADPH--hemoprotein reductase] <=> 4 H2O + Formate + 4 H+ + Estrone + 3 oxidized [NADPH--hemoprotein reductase]
  38195, rxn50773; Rhea 38195, 38196, 38197, 38198; not balanced as written (CPDFORMERROR)
O2 + Androstenedione + reduced [NADPH--hemoprotein reductase] <=> H2O + H+ + 19-Hydroxyandrostenedione + oxidized [NADPH--hemoprotein reductase]
  38199, rxn50774; Rhea 38199, 38200, 38201, 38202; not balanced as written (CPDFORMERROR)
O2 + 19-Hydroxyandrostenedione + reduced [NADPH--hemoprotein reductase] <=> 2 H2O + H+ + 19-Oxoandrostendione + oxidized [NADPH--hemoprotein reductase]
  38203, rxn50775; Rhea 38203, 38204, 38205, 38206; not balanced as written (CPDFORMERROR)
O2 + 19-Oxoandrostendione + reduced [NADPH--hemoprotein reductase] <=> H2O + Formate + 2 H+ + Estrone + oxidized [NADPH--hemoprotein reductase]
  38207, rxn50776; Rhea 38207, 38208, 38209, 38210; not balanced as written (CPDFORMERROR)
2 Palmitoyl-CoA + hexadecane-1,2-diol <=> 2 CoA + 1,2-O,O-dihexadecanoyl-1,2-hexadecanediol
  38211, rxn50777; Rhea 38211, 38212, 38213, 38214
Oleoyl-CoA + 1,2-diolein <=> CoA + Glycerol trioleate
  38219, rxn50778; dG'0 -1.3 +/- 0.6 kcal/mol (eQuilibrator); Rhea 38219, 38220, 38221, 38222
Oleoyl-CoA + n-Decanol <=> CoA + Decyl oleate
  38223, rxn50779; dG'0 -1.3 +/- 0.6 kcal/mol (eQuilibrator); Rhea 38223, 38224, 38225, 38226
Oleoyl-CoA + Hexadecanol <=> CoA + hexadecanyl (9Z)-octadecenoate
  38227, rxn50780; dG'0 -1.3 +/- 0.6 kcal/mol (eQuilibrator); Rhea 38227, 38228, 38229, 38230
Oleoyl-CoA + (9Z)-hexadecen-1-ol <=> CoA + 1-O-(9Z)-hexadecenyl (9Z)-octadecenoate
  38231, rxn50781; dG'0 -1.3 +/- 0.6 kcal/mol (eQuilibrator); Rhea 38231, 38232, 38233, 38234
Oleoyl-CoA + 1-octadecanol <=> CoA + 1-O-octadecyl (9Z)-octadecenoate
  38235, rxn50782; dG'0 -1.3 +/- 0.6 kcal/mol (eQuilibrator); Rhea 38235, 38236, 38237, 38238
Oleoyl-CoA + (9Z)-octadecen-1-ol <=> CoA + 1-O-(9Z)-octadecenyl (9Z)-octadecenoate
  38239, rxn50783; dG'0 -1.3 +/- 0.6 kcal/mol (eQuilibrator); Rhea 38239, 38240, 38241, 38242
Oleoyl-CoA + 1-eicosanol <=> CoA + 1-O-eicosanyl (9Z)-octadecenoate
  38243, rxn50784; dG'0 -1.3 +/- 0.6 kcal/mol (eQuilibrator); Rhea 38243, 38244, 38245, 38246
Hexadecanol + 16:1-delta9-CoA <=> CoA + 1-O-hexadecyl (9Z)-hexadecenoate
  38247, rxn50785; dG'0 -1.3 +/- 0.6 kcal/mol (eQuilibrator); Rhea 38247, 38248, 38249, 38250
strcoa + Hexadecanol <=> CoA + hexadecanyl octadecanoate
  38251, rxn50786; dG'0 -1.3 +/- 0.6 kcal/mol (eQuilibrator); Rhea 38251, 38252, 38253, 38254
(2R,3S)-beta-methylmalyl-CoA <=> Glyoxalate + Propionyl-CoA
  38259, rxn50787; Rhea 38259, 38260, 38261, 38262
(2R,3S)-beta-methylmalyl-CoA <=> H2O + Mesaconyl-CoA
  38263, rxn50788; dG'0 -0.2 +/- 0.5 kcal/mol (eQuilibrator); Rhea 38263, 38264, 38265, 38266
(R)-2-Hydroxyglutarate + Sulfur-Acceptors <=> 2-Oxoglutarate + 2 H+ + Donor-H2
  38295, rxn50789; Rhea 38295, 38296, 38297, 38298; not balanced as written (CI:2)
Palmitoyl-CoA + 1-Hexadecanoyl-2-(9Z-octadecenoyl)-sn-glycerol <=> CoA + 1,3-dihexadecanoyl-2-(9Z-octadecenoyl)glycerol
  38299, rxn50790; dG'0 -0.7 +/- 0.6 kcal/mol (eQuilibrator); Rhea 38299, 38300, 38301, 38302
Oleoyl-CoA + 1-octadecanoyl-2-(5Z,8Z,11Z,14Z-eicosatetraenoyl)-sn-glycerol <=> CoA + 1-octadecanoyl-2-(5Z,8Z,11Z,14Z)-eicosatetraenoyl-3-(9Z)-octadecenoyl-sn-glycerol
  38307, rxn50791; dG'0 -1.3 +/- 0.6 kcal/mol (eQuilibrator); Rhea 38307, 38308, 38309, 38310
2 1-(9Z-octadecenoyl)-glycerol <=> Glycerol + 1,2-di-(9Z-octadecenoyl)-glycerol
  38323, rxn50792; dG'0 -0.0 +/- 0.6 kcal/mol (eQuilibrator); Rhea 38323, 38324, 38325, 38326
1,2-di-(9Z-octadecenoyl)-glycerol + 1-(9Z-octadecenoyl)-glycerol <=> Glycerol + Glycerol trioleate
  38327, rxn50793; dG'0 -1.0 +/- 0.6 kcal/mol (eQuilibrator); Rhea 38327, 38328, 38329, 38330
1-(9Z-octadecenoyl)-glycerol + 1,3-di-(9Z-octadecenoyl)-glycerol <=> Glycerol + Glycerol trioleate
  38331, rxn50794; dG'0 -0.0 +/- 0.6 kcal/mol (eQuilibrator); Rhea 38331, 38332, 38333, 38334
H+ + Sulfite + H2S + Ubidecarenone <=> H2S2O3 + ubiquinol(10)
  38359, rxn50795; Rhea 38359, 38360, 38361, 38362
H2O + 1-glyceryl stearate => H+ + Glycerol + ocdca
  38363, rxn50796; dG'0 -6.7 +/- 0.7 kcal/mol (eQuilibrator); Rhea 38363, 38364, 38365, 38366
8 H+ + 8 Malonyl-CoA + malonamoyl-[OxyC ACP] <=> 8 CoA + 8 CO2 + 18-carbamoyl-3,5,7,9,11,13,15,17-octaoxooctadecanoyl-[OxyC ACP]
  38367, rxn50797; Rhea 38367, 38368, 38369, 38370; not balanced as written (CPDFORMERROR)
H2O + Glycerol trioleate => H+ + Oleate + 1,2-di-(9Z-octadecenoyl)-glycerol
  38379, rxn50798; dG'0 -5.7 +/- 0.6 kcal/mol (eQuilibrator); Rhea 38379, 38380, 38381, 38382
H2O + 2,3-di-(9Z)-octadecenoyl-sn-glycerol => H+ + Oleate + 2-mono-C18:1
  38383, rxn50799; dG'0 -5.7 +/- 0.6 kcal/mol (eQuilibrator); Rhea 38383, 38384, 38385, 38386
H2O + Glycerol trioleate => H+ + Oleate + 1,3-di-(9Z-octadecenoyl)-glycerol
  38387, rxn50800; dG'0 -6.7 +/- 0.6 kcal/mol (eQuilibrator); Rhea 38387, 38388, 38389, 38390
H2O + Glycerol trioleate => H+ + Oleate + 2,3-di-(9Z)-octadecenoyl-sn-glycerol
  38391, rxn50801; dG'0 -5.7 +/- 0.6 kcal/mol (eQuilibrator); Rhea 38391, 38392, 38393, 38394
H2O + 1,2,3-tri-(9Z)-hexadecenoylglycerol => H+ + Palmitoleic acid + 1,3-di-(9Z)-hexadecenoylglycerol
  38395, rxn50802; dG'0 -6.7 +/- 0.6 kcal/mol (eQuilibrator); Rhea 38395, 38396, 38397, 38398
H2O + 1,2,3-tri-(9Z)-hexadecenoylglycerol => H+ + Palmitoleic acid + 2,3-di-(9Z)-hexadecenoyl-sn-glycerol
  38399, rxn50803; dG'0 -5.7 +/- 0.6 kcal/mol (eQuilibrator); Rhea 38399, 38400, 38401, 38402
H2O + 1,2,3-tri-(9Z,12Z)-octadecadienoylglycerol => H+ + Linoleate + 1,3-di-(9Z,12Z)-octadecadienoylglycerol
  38403, rxn50804; dG'0 -5.4 +/- 0.7 kcal/mol (eQuilibrator); Rhea 38403, 38404, 38405, 38406
H2O + 1,2,3-tri-(9Z,12Z)-octadecadienoylglycerol => H+ + Linoleate + 2,3-di-(9Z,12Z)-octadecadienoyl-sn-glycerol
  38407, rxn50805; dG'0 -4.4 +/- 0.7 kcal/mol (eQuilibrator); Rhea 38407, 38408, 38409, 38410
H2O + 1,2,3-tri-(9Z,12Z,15Z)-octadecatrienoylglycerol => H+ + Linolenate + 1,3-di-(9Z,12Z,15Z)-octadecatrienoylglycerol
  38411, rxn50806; dG'0 -6.7 +/- 0.6 kcal/mol (eQuilibrator); Rhea 38411, 38412, 38413, 38414
H2O + 1,2,3-tri-(9Z,12Z,15Z)-octadecatrienoylglycerol => H+ + Linolenate + 2,3-di-(9Z,12Z,15Z)-octadecatrienoyl-sn-glycerol
  38415, rxn50807; dG'0 -5.7 +/- 0.6 kcal/mol (eQuilibrator); Rhea 38415, 38416, 38417, 38418
H2O + 1,3-di-(9Z)-octadecenoyl-2-hexadecanoylglycerol => H+ + Palmitate + 1,3-di-(9Z-octadecenoyl)-glycerol
  38419, rxn50808; Rhea 38419, 38420, 38421, 38422
H2O + 1,2-di-(9Z)-octadecenoyl-3-hexadecanoyl-sn-glycerol => H+ + Oleate + 1-(9Z)-octadecenoyl-3-hexadecanoyl-sn-glycerol
  38423, rxn50809; dG'0 -6.7 +/- 0.6 kcal/mol (eQuilibrator); Rhea 38423, 38424, 38425, 38426
H2O + 1-hexadecanoyl-2,3-di-(9Z)-octadecenoyl-sn-glycerol => H+ + Palmitate + 2,3-di-(9Z)-octadecenoyl-sn-glycerol
  38427, rxn50810; Rhea 38427, 38428, 38429, 38430
H2O + 1,3-di-(9Z)-octadecenoyl-2-hexadecanoylglycerol => H+ + Oleate + 2-hexadecanoyl-3-(9Z)-octadecenoyl-sn-glycerol
  38431, rxn50811; dG'0 -5.7 +/- 0.6 kcal/mol (eQuilibrator); Rhea 38431, 38432, 38433, 38434
Oleoyl-CoA + 1,3-di-(9Z-octadecenoyl)-glycerol <=> CoA + Glycerol trioleate
  38435, rxn50812; dG'0 -0.3 +/- 0.6 kcal/mol (eQuilibrator); Rhea 38435, 38436, 38437, 38438
Oleoyl-CoA + 2,3-di-(9Z)-octadecenoyl-sn-glycerol <=> CoA + Glycerol trioleate
  38439, rxn50813; dG'0 -1.3 +/- 0.6 kcal/mol (eQuilibrator); Rhea 38439, 38440, 38441, 38442
Alcohol + C26-CoA <=> CoA + Ester
  38443, rxn50814; Rhea 38443, 38444, 38445, 38446
H2O + 1,2-di-(9Z-octadecenoyl)-glycerol <=> H+ + Oleate + (9Z-octadecenoyl)-glycerol
  38455, rxn50815; Rhea 38455, 38456, 38457, 38458; not balanced as written (MI:C:-18/H:-34/O:-1/R:2)
a mycolipenoyl-CoA + 2-O-(long-chain fatty acyl)-alpha,alpha-trehalose <=> CoA + 2-O-(long-chain fatty acyl)-3-O-mycolipenoyl-trehalose
  38459, rxn50816; Rhea 38459, 38460, 38461, 38462
1-Acyl-sn-glycerols + an acyl-CoA <=> CoA + a 1,2-diacyl-sn-glycerol
  38463, rxn50817; Rhea 38463, 38464, 38465, 38466
H2O + a 2,3-diacyl-sn-glycerol <=> Carboxylic acid + a 2-acylglycerol
  38483, rxn50818; Rhea 38483, 38484, 38485, 38486
H2O + 1-(9Z-octadecenoyl)-glycerol => H+ + Glycerol + Oleate
  38487, rxn50819; dG'0 -6.7 +/- 0.7 kcal/mol (eQuilibrator); Rhea 38487, 38488, 38489, 38490
H2O + a triacylglycerol <=> Carboxylic acid + a 1,3-diacylglycerol
  38495, rxn50820; Rhea 38495, 38496, 38497, 38498
H2O + a triacyl-sn-glycerol <=> Carboxylic acid + a 2,3-diacyl-sn-glycerol
  38499, rxn50821; Rhea 38499, 38500, 38501, 38502
H2O + 1,3-diacyl-sn-glycerol <=> Carboxylic acid + 1-Acyl-sn-glycerols
  38503, rxn50822; Rhea 38503, 38504, 38505, 38506
H2O + 1-octadecanoyl-2-(5Z,8Z,11Z,14Z-eicosatetraenoyl)-sn-glycerol => H+ + ocdca + 2-Arachidonoylglycerol
  38507, rxn50823; dG'0 -5.7 +/- 0.6 kcal/mol (eQuilibrator); MetaCyc RXN-20537; Rhea 38507, 38508, 38509, 38510
H2O + 1,2-diolein => H+ + Oleate + 2-mono-C18:1
  38511, rxn50824; dG'0 -5.7 +/- 0.6 kcal/mol (eQuilibrator); Rhea 38511, 38512, 38513, 38514
H2O + 1-(9Z-octadecenoyl)-2-(5Z,8Z,11Z,14Z-eicosatetraenoyl)-sn-glycerol => H+ + Oleate + 2-Arachidonoylglycerol
  38515, rxn50825; dG'0 -5.7 +/- 0.6 kcal/mol (eQuilibrator); Rhea 38515, 38516, 38517, 38518
H2O + 1-(9Z-octadecenoyl)-2-octadecanoyl-sn-glycerol => H+ + Oleate + 2-stearoylglycerol
  38519, rxn50826; dG'0 -5.7 +/- 0.6 kcal/mol (eQuilibrator); Rhea 38519, 38520, 38521, 38522
H2O + 1-(9Z-octadecenoyl)-2-(9Z,12Z-octadecadienoyl)-sn-glycerol => H+ + Oleate + 2-(9Z,12Z-octadecadienoyl)-glycerol
  38523, rxn50827; dG'0 -5.7 +/- 0.6 kcal/mol (eQuilibrator); Rhea 38523, 38524, 38525, 38526
H2O + 1-(9Z-octadecenoyl)-2-O-(5Z,8Z,11Z,14Z-eicosatetraenyl)-sn-glycerol => H+ + Oleate + 2-O-(5Z,8Z,11Z,14Z)-eicosatetraenylglycerol
  38527, rxn50828; dG'0 -5.7 +/- 0.6 kcal/mol (eQuilibrator); Rhea 38527, 38528, 38529, 38530
H+ + Malonyl-CoA + S-anthraniloyl-L-cysteinyl-[PqsD protein] <=> CO2 + (2-aminobenzoyl)acetyl-CoA + L-cysteinyl-[PqsD protein]
  38543, rxn50829; Rhea 38543, 38544, 38545, 38546; not balanced as written (CPDFORMERROR)
O2 + 2 H+ + Palmitate + 2 Fe(II)-[cytochrome b5] <=> H2O + (R)-2-hydroxyhexadecanoate + 2 Fe(III)-[cytochrome b5]
  38551, rxn50830; Rhea 38551, 38552, 38553, 38554; not balanced as written (CPDFORMERROR)
H2O + Retinyl ester <=> Carboxylic acid + Retinol
  38555, rxn50831; Rhea 38555, 38556, 38557, 38558
O2 + 2 H+ + tetracosanoate + 2 Fe(II)-[cytochrome b5] <=> H2O + (R)-2-hydroxytetracosanoate + 2 Fe(III)-[cytochrome b5]
  38559, rxn50832; Rhea 38559, 38560, 38561, 38562; not balanced as written (CPDFORMERROR)
H2O + 1-O-hexadecyl-2-acetyl-sn-glycerol => Acetate + H+ + 1-O-hexadecyl-sn-glycerol
  38563, rxn50833; dG'0 -8.3 +/- 0.6 kcal/mol (eQuilibrator); Rhea 38563, 38564, 38565, 38566
H2O + Glycerol trioleate <=> H+ + Oleate + di-(9Z)-octadecenoylglycerol
  38575, rxn50836; Rhea 38575, 38576, 38577, 38578; not balanced as written (MI:C:-18/H:-34/O:-1/R:2)
O2 + Dammarenediol II + reduced [NADPH--hemoprotein reductase] <=> H2O + H+ + (20S)-protopanaxadiol + oxidized [NADPH--hemoprotein reductase]
  38579, rxn50837; Rhea 38579, 38580, 38581, 38582; not balanced as written (CPDFORMERROR)
H2O + 1,3-di-(9Z-octadecenoyl)-glycerol => H+ + Oleate + 1-Oleylglycerol
  38595, rxn50839; dG'0 -5.7 +/- 0.6 kcal/mol (eQuilibrator); Rhea 38595, 38596, 38597, 38598
Octanoyl-CoA + 1'-[1,2-diacyl-sn-glycero-3-phospho],3'-[1-acyl-sn-glycero-3-phospho]-glycerol <=> CoA + 1'-[1,2-diacyl-sn-glycero-3-phospho],3'-[1-acyl,2-octanoyl-sn-glycero-3-phospho]-glycerol
  38623, rxn50840; Rhea 38623, 38624, 38625, 38626
Octanoyl-CoA + 1',3'-bis-[1-acyl-sn-glycero-3-phospho]-glycerol <=> CoA + 1'-[1-acyl-2-octanoyl-sn-glycero-3-phospho],3'-[1-acyl,2-hydroxy-sn-glycero-3-phospho]-glycerol
  38627, rxn50841; Rhea 38627, 38628, 38629, 38630
Palmitoyl-CoA + 1'-[1,2-diacyl-sn-glycero-3-phospho],3'-[1-acyl-sn-glycero-3-phospho]-glycerol <=> CoA + 1'-[1,2-diacyl-sn-glycero-3-phospho],3'-[1-acyl,2-hexadecanoyl-sn-glycero-3-phospho]-glycerol
  38631, rxn50842; Rhea 38631, 38632, 38633, 38634
Arachidonyl-CoA + 1'-[1,2-diacyl-sn-glycero-3-phospho],3'-[1-acyl-sn-glycero-3-phospho]-glycerol <=> CoA + 1'-[1,2-diacyl-sn-glycero-3-phospho],3'-[1-acyl,2-(5Z,8Z,11Z,14Z)-eicosatetraenoyl-sn-glycero-3-phospho]-glycerol
  38635, rxn50843; Rhea 38635, 38636, 38637, 38638
Arachidonyl-CoA + 1',3'-bis-[1-acyl-sn-glycero-3-phospho]-glycerol <=> CoA + 1'-[1-acyl-2-(5Z,8Z,11Z,14Z)-eicosatetraenoyl-sn-glycero-3-phospho],3'-[1-acyl,2-hydroxy-sn-glycero-3-phospho]-glycerol
  38639, rxn50844; Rhea 38639, 38640, 38641, 38642
H2O + 1,2-di-(9Z)-octadecenoyl-3-hexadecanoyl-sn-glycerol => H+ + Oleate + 2-(9Z-octadecenoyl)-3-hexadecanoyl-sn-glycerol
  38643, rxn50845; dG'0 -5.7 +/- 0.6 kcal/mol (eQuilibrator); Rhea 38643, 38644, 38645, 38646
H2O + 1-hexadecanoyl-2,3-di-(9Z)-octadecenoyl-sn-glycerol => H+ + Oleate + 1-hexadecanoyl-3-(9Z)-octadecenoyl-sn-glycerol
  38647, rxn50846; dG'0 -6.7 +/- 0.6 kcal/mol (eQuilibrator); Rhea 38647, 38648, 38649, 38650
H2O + 1,3-di-(9Z-octadecenoyl)-glycerol => H+ + Oleate + 3-(9Z-octadecenoyl)-sn-glycerol
  38651, rxn50847; dG'0 -5.7 +/- 0.6 kcal/mol (eQuilibrator); Rhea 38651, 38652, 38653, 38654
6-O-[(3S)-3,4-dihydroxy-2-methylenebutanoyl]-D-glucose => D-Glucose + tulipalin B
  38655, rxn50848; Rhea 38655, 38656, 38657, 38658
H2O + 1,2-di-(9Z-octadecenoyl)-glycerol => H+ + Oleate + 2-mono-C18:1
  38659, rxn50849; dG'0 -5.7 +/- 0.6 kcal/mol (eQuilibrator); Rhea 38659, 38660, 38661, 38662
H2O + 1,2-(9Z-octadecenoyl)-sn-glycero-3-phosphocholine <=> H+ + Oleate + (9Z-octadecenoyl)-sn-glycero-3-phosphocholine
  38699, rxn50857; Rhea 38699, 38700, 38701, 38702; not balanced as written (MI:C:-18/H:-34/O:-1/R:2)
1,2-(9Z-octadecenoyl)-sn-glycero-3-phosphocholine + N-(acetyl)-sphing-4-enine <=> 1-Oleoylglycerophosphocholine + 1-(9Z-octadecenoyl)-N-(acetyl)-sphing-4-enine
  38703, rxn50858; dG'0 0.3 +/- 0.2 kcal/mol (eQuilibrator); Rhea 38703, 38704, 38705, 38706